Pathway figure: The pathogenic roles of LRRK in non-intestine and intestine diseases
Paper: Roles of Autophagy-Related Genes in the Pathogenesis of Inflammatory Bowel Disease. Sup Kim, et al. Cells. 2019 Jan;8(1):77. PMC6356351, Figure 5
Possible Homo sapiens genes, matched automatically to the figure's text: NFATC1, NFATC3, NFAT5, LRRK2, NFATC2, NFKB1, NFATC4

Caption: The pathogenic roles of LRRK in non-intestine and intestine diseases. In Parkinson’s disease, LRRK2 is involved in cell cycle/survival, ROS generation, autophagolysosomal pathway, mitophagy and inflammation. LRRK2 plays a key role in intestine homeostasis through regulating NFAT, NF-κB, ROS generation, inflammation and autophagy.
